Hypothetical mechanism of the inhibitory effect of TNF‐A in monocyte cultures
TNF‐α has both stimulatory and inhibitory effects on mouse monocyte‐derived osteoclastogenesis. Yixuan Cao, et al. J Cell Physiol. 2017 Dec;232(12):3273-3285. PMC5601245, Figure 8

Hypothetical mechanism of the inhibitory effect of TNF‐α in monocyte cultures. (a) When monocytes are cultured in the presence of M‐CSF and RANKL (control), RANKL binds to RANK expressed on the membrane, up‐regulates NFATc1, and results in the stimulation of the osteoclastogenesis signaling pathway, leading to osteoclast differentiation. (b) When monocytes are cultured with M‐CSF, RANKL and TNF‐α, RANKL/RANK signaling is not triggered properly, leading to a down‐regulation of NFAcT1 and TRAcP and an inhibition of osteoclast formation. (c) When monocytes are incubated first with M‐CSF and RANKL for 3 days, RANK signaling is triggered. The addition of TNF‐α stimulates osteoclastogenesis

Text mining of the figure suggests these Homo sapiens genes: TNF, TNFRSF1B, CSF1, NFATC1, TNFRSF1A, TNFSF11, TNFRSF11A
